Organism: Mycoplasma mycoides subsp. mycoides SC (strain CCUG 32753 / NCTC 10114 / PG1)

Sub-pathway: AMP from ADP
Step 1 of 1: Adenylate kinase, gene adk (MSC_0725), UniProt Q6MSP5, EC 2.7.4.3
  AMP + ATP = 2 ADP [RHEA:12973]
  Location: Cytoplasm
  Evidence for the pathway: by sequence model

Sub-pathway: AMP from adenine
Step 1 of 1: Adenine phosphoribosyltransferase, gene apt (MSC_0474), UniProt Q6MTD4, EC 2.4.2.7
  AMP + diphosphate = 5-phospho-alpha-D-ribose 1-diphosphate + adenine [RHEA:16609]
  Location: Cytoplasm
  Function: Catalyzes a salvage reaction resulting in the formation of AMP, that is energically less costly than de novo synthesis.
  Evidence for the pathway: by sequence model

Pathway: AMP biosynthesis via salvage pathway (purine metabolism) in Mycoplasma mycoides subsp. mycoides SC (strain CCUG 32753 / NCTC 10114 / PG1).
